Compound: Cephaloridine
KEGG compound C11754
Also called: Cefaloridine

Properties
Formula: C19H17N3O4S2
Exact mass: 415.066
Mol weight: 415.486

Pathways
Bile secretion (map04976)

Comment
Same as: D01075

Cross-references
CAS: 50-59-9
PubChem: 13918
ChEBI: 3537
ChEMBL: CHEMBL316157
NIKKAJI: J1.361G
